Organism: Streptococcus agalactiae serotype V (strain ATCC BAA-611 / 2603 V/R)

Sub-pathway: riboflavin from 2-hydroxy-3-oxobutyl phosphate and 5-amino-6-(D-ribitylamino)uracil
Step 1 of 2: 6,7-dimethyl-8-ribityllumazine synthase, gene ribH (SAG0749), UniProt Q8E0I2, EC 2.5.1.78
  (2S)-2-hydroxy-3-oxobutyl phosphate + 5-amino-6-(D-ribitylamino)uracil = 6,7-dimethyl-8-(1-D-ribityl)lumazine + phosphate + 2 H2O + H(+) [RHEA:26152]
  Evidence for the pathway: by sequence model

Pathway: riboflavin biosynthesis (cofactor biosynthesis) in Streptococcus agalactiae serotype V (strain ATCC BAA-611 / 2603 V/R).
